Reaction: H+ + NADPH + D-Xylulose <-> NADP+ + Xylitol (SABIO-RK)

Caenorhabditis elegans: L-xylulose reductase (EC 1.1.1.10), dhs-21 (Q21929). Source: DHS-21, a dicarbonyl/L-xylulose reductase (DCXR) ortholog, regulates longevity and reproduction in Caenorhabditis elegans (PMID 21477590).
  NADPH + D-Xylulose + H+ => Xylitol + NADP+; recombinant; pH 7; kcat/Km(D-Xylulose) 470 M^-1 s^-1, kcat 1.22 s^-1, concentration(NADPH) 0.0001 M, Km(D-Xylulose) 0.00258 M, concentration(D-Xylulose) 2e-05 to 0.008 M
Cavia porcellus: L-xylulose reductase (EC 1.1.1.10), DCXR (Q920N9). Source: Molecular characterization of mammalian dicarbonyl/L-xylulose reductase and its localization in kidney (PMID 11882650).
  D-Xylulose + H+ + NADPH => Xylitol + NADP+; tissue kidney; recombinant; pH 7, 25 °C; kcat/Km(D-Xylulose) 1100 M^-1 s^-1, kcat 19 s^-1, Km(D-Xylulose) 0.018 M
Homo sapiens: L-xylulose reductase (EC 1.1.1.10), DCXR (Q7Z4W1). Source: Molecular characterization of mammalian dicarbonyl/L-xylulose reductase and its localization in kidney (PMID 11882650).
  D-Xylulose + H+ + NADPH => Xylitol + NADP+; tissue kidney; recombinant; pH 7, 25 °C; Km(D-Xylulose) 0.0048 M, kcat/Km(D-Xylulose) 21 M^-1 s^-1, kcat 0.1 s^-1
Mesocricetus auratus: L-xylulose reductase (EC 1.1.1.10), DCXR (Q91XV4). Source: Molecular characterization of mammalian dicarbonyl/L-xylulose reductase and its localization in kidney (PMID 11882650).
  H+ + NADPH + D-Xylulose => NADP+ + Xylitol; tissue kidney; recombinant; pH 7, 25 °C; Km(D-Xylulose) 0.012 M, kcat/Km(D-Xylulose) 580 M^-1 s^-1, kcat 6.9 s^-1
Mus musculus: L-xylulose reductase (EC 1.1.1.10), Dcxr (Q91X52). Source: Molecular characterization of mammalian dicarbonyl/L-xylulose reductase and its localization in kidney (PMID 11882650).
  NADPH + H+ + D-Xylulose => Xylitol + NADP+; tissue kidney; recombinant; pH 7, 25 °C; kcat 7.4 s^-1, kcat/Km(D-Xylulose) 620 M^-1 s^-1, Km(D-Xylulose) 0.012 M
Pyricularia oryzae: With NAD(+) or NADP(+) as acceptor (EC 1.1.1).
  NADPH + D-Xylulose + H+ => Xylitol + NADP+; recombinant; pH 7.6, 2 °C; specific enz. activity 1.55e-06 ± 3.833e-08 katal g^-1, concentration(D-Xylulose) 0.005 to 0.2 M, Km(D-Xylulose) 0.0199 M, Vmax 4e-06 katal g^-1, concentration(NADPH) 0.0002 M
Rattus norvegicus: L-xylulose reductase (EC 1.1.1.10), Dcxr (Q920P0). Source: Molecular characterization of mammalian dicarbonyl/L-xylulose reductase and its localization in kidney (PMID 11882650).
  D-Xylulose + NADPH + H+ => NADP+ + Xylitol; tissue kidney; recombinant; pH 7, 25 °C; Km(D-Xylulose) 0.018 M, kcat/Km(D-Xylulose) 1000 M^-1 s^-1, kcat 18 s^-1